GSH1 (SGD:S000003637)
Organism: Saccharomyces cerevisiae S288C
Type: Gene Ontology causal activity model

Annotated activities:
- GSH1 has glutamate-cysteine ligase activity [PMID 1687097]
- GSH1 acts in glutathione biosynthetic process [PMID 8768524]
- GSH1 acts in response to cadmium ion [PMID 10921921]
- GSH1 acts in response to hydrogen peroxide [PMID 7615092]
Other statements:
- GSH1 (located in cytoplasm) [PMID 2184310]